One subsystem of Ankrah2021 - Genome scale metabolic model of Drosophila gut microbe Acetobacter fabarum (BioModels MODEL2002040002), a genome-scale metabolic model of Acetobacter fabarum: 1 reaction and 1 gene.

1. D-alanine transaminase, EC 2.6.1.21
   2-Oxoglutarate + D-Alanine <-> D-Glutamate + Pyruvate  (cytoplasm)
   Genes: HK20_10930

Subsystem: D-Alanine metabolism